Pathway: lipopolysaccharide biosynthesis
Organism: Hydrogenovibrio crunogenus (strain DSM 25203 / XCL-2) (Thiomicrospira crunogena)

Class: Bacterial outer membrane biogenesis

Member: 2-dehydro-3-deoxyphosphooctonate aldolase, gene kdsA (Tcr_1261), UniProt Q31G67, EC 2.5.1.55
  D-arabinose 5-phosphate + phosphoenolpyruvate + H2O = 3-deoxy-alpha-D-manno-2-octulosonate-8-phosphate + phosphate [RHEA:14053]
  Location: Cytoplasm
  Evidence for the pathway: by sequence model
Member: 3-deoxy-manno-octulosonate cytidylyltransferase 1, gene kdsB1 (Tcr_0960), UniProt Q31H18, EC 2.7.7.38
  3-deoxy-alpha-D-manno-oct-2-ulosonate + CTP = CMP-3-deoxy-beta-D-manno-octulosonate + diphosphate [RHEA:23448]
  Location: Cytoplasm
  Function: Activates KDO (a required 8-carbon sugar) for incorporation into bacterial lipopolysaccharide in Gram-negative bacteria.
  Evidence for the pathway: by sequence model
Member: 3-deoxy-manno-octulosonate cytidylyltransferase 2, gene kdsB2 (Tcr_2141), UniProt Q31DP4, EC 2.7.7.38
  3-deoxy-alpha-D-manno-oct-2-ulosonate + CTP = CMP-3-deoxy-beta-D-manno-octulosonate + diphosphate [RHEA:23448]
  Location: Cytoplasm
  Function: Activates KDO (a required 8-carbon sugar) for incorporation into bacterial lipopolysaccharide in Gram-negative bacteria.
  Evidence for the pathway: by sequence model
